MNXR196535: 2,5-diketocamphane 1,2-monooxygenase

Reaction: FMNH2 + idramantone + O2 = FMN + H(+) + 1-hydroxy-4-oxahomoadamantan-5-one + H2O
Mass and charge balanced.
EC numbers: 1.14.14.108 (2,5-diketocamphane 1,2-monooxygenase)

The same reaction in each source database:
- MetaCyc R422-RXN: 5-hydroxyadamantan-2-one + dioxygen + FMNH2 => 1-hydroxy-4-oxahomoadamantan-5-one + H2O + FMN + H+
